O1a-O2a:*-C1y:C8y-C8y; O1a-O7a:*-C7a:C1y-C1y
KEGG reaction class RC02023 (atom-type changes at the reaction centre, the different atoms and the matched atoms)

[Substrate-product pairs]
Cyanidin 3-O-rutinoside / Cyanidin-3-(p-coumaroyl)-rutinoside-5-glucoside
Delphinidin-3-(p-coumaroyl)-rutinoside-5-glucoside / Delphinidin 3-O-rutinoside

[Reactions]
Cyanidin 3-O-rutinoside <=> Cyanidin-3-(p-coumaroyl)-rutinoside-5-glucoside (R07900)
Delphinidin 3-O-rutinoside <=> Delphinidin-3-(p-coumaroyl)-rutinoside-5-glucoside (R07904)
